dADP (cpd00177) in ModelSEED biochemistry

formula C10H12N5O9P2, charge -3, mass 409.0; SMILES Nc1ncnc2c1ncn2[C@H]1C[C@H](O)[C@@H](COP(=O)([O-])OP(=O)([O-])[O-])O1; InChIKey DAEAPNUQQAICNR-RRKCRQDMSA-K

Synonyms: 2'-Deoxyadenosine 5'-diphosphate; 2'-deoxy-5'-O-[(phosphonatooxy)phosphinato]adenosine; 2'-deoxyadenosine 5'-(trihydrogen diphosphate); 2'-deoxyadenosine 5'-diphosphate; 2'-deoxyadenosine 5'-diphosphate(3-); 2'-deoxyadenosine-5'-diphosphate; dADP trianion; deoxyadenosine diphosphate(3-)

KEGG C00206; MetaCyc DADP; ChEBI 57667; BiGG dadp

Formed in:
- Pyruvate + dATP <=> Phosphoenolpyruvate + H+ + dADP (rxn00840, EC 2.7.1.40)
- D-Glucose + dATP <=> H+ + D-glucose-6-phosphate + dADP (rxn00841, EC 2.7.1.1)
- D-Fructose + dATP <=> H+ + D-fructose-6-phosphate + dADP (rxn00842, EC 2.7.1.1)
- dATP + D-Mannose <=> H+ + dADP + D-mannose-6-phosphate (rxn00978, EC 2.7.1.1)
- ATP + dAMP <=> ADP + dADP (rxn01127, EC 2.7.4.11, 2.7.4.3)
- dATP + Cytidine <=> CMP + H+ + dADP (rxn01128, EC 2.7.1.48)
- dATP + Uridine <=> H+ + UMP + dADP (rxn01129, EC 2.7.1.48)
- dATP + GLUM <=> H+ + dADP + D-Glucosamine phosphate (rxn01443, EC 2.7.1.1)
- dATP + D-Hexose <=> H+ + dADP + D-Hexose 6-phosphate (rxn02044, EC 2.7.1.1)
- dATP + Sorbitol <=> H+ + dADP + D-glucitol 6-phosphate (rxn02060, EC 2.7.1.1)
- ADP + trdrd <=> H2O + dADP + trdox (rxn05231, EC 1.17.4.1)
- ADP + glutaredoxin (reduced) <=> H2O + dADP + glutaredoxin (oxidized) (rxn09231)
- dATP + GMP <=> GDP + dADP (rxn09562)
- dADP [inside] <=> dADP [outside] (rxn09820)
- NAD + dATP <=> NADP + H+ + dADP (rxn10057, EC 2.7.1.23)
- dATP + dAMP <=> 2 dADP (rxn10427)
- H2O + dATP => Phosphate + H+ + dADP (rxn10583, EC 3.6.1.15)
- ADP + thioredoxin-dithiol <=> dADP + trdox (rxn13078)
- dATP + alpha-D-Glucose <=> H+ + dADP + alpha-D-Glucose 6-phosphate (rxn15148, EC 2.7.1.1)
- dATP + beta-D-Glucose <=> H+ + dADP + beta-D-Glucose 6-phosphate (rxn15149, EC 2.7.1.1)
- D-Fructose + dATP <=> H+ + dADP + beta-D-Fructose 6-phosphate (rxn15150, EC 2.7.1.1)
- dATP + alpha-D-Mannose <=> H+ + dADP + D-mannose-6-phosphate (rxn15180, EC 2.7.1.1)
- dATP + beta-D-Mannose <=> H+ + dADP + D-mannose-6-phosphate (rxn15181, EC 2.7.1.1)
- dATP + beta-D-Glucosamine <=> H+ + dADP + D-Glucosamine phosphate (rxn15288, EC 2.7.1.1)
- ADP + Reduced-NrdH-Proteins <=> H2O + dADP + Oxidized-NrdH-Proteins (rxn26475, EC 1.17.4.-, 1.17.4.1)
- H+ [outside] + dADP [outside] <=> H+ [inside] + dADP [inside] (rxn29856)
- dATP [outside] + dADP [inside] <=> dATP [inside] + dADP [outside] (rxn34494)
- dATP + Deoxycytidine <=> H+ + dADP + dCMP (rxn36682, EC 2.7.1.74)
- dATP + phytolmonophosphate <=> dADP + Phytyl diphosphate (rxn37295, EC 2.7.4.-)
- ADP => ATP + dADP (rxn45359)
Consumed in:
- ATP + dADP <=> ADP + dATP (rxn00839, EC 2.7.4.6)
- H2O + dADP + Ox-Thioredoxin <=> ADP + Red-Thioredoxin (rxn19077, EC 1.17.4.1)
- H2O + dADP => Phosphate + H+ + dAMP (rxn36934, EC 3.6.1.6)
- H+ + dADP => Pyruvate + dATP (rxn47326)
- H2O + dADP + trdox <=> ADP + thioredoxin-dithiol (rxn49810)
- H2O + dADP => PPi + Deoxyadenosine (rxn56367)